Curated chemical-gene interactions, Comparative Toxicogenomics Database
Organism: Cricetulus griseus

The compound results in increased activity of protein:
- GPX1 (PMID 25178734)

The compound results in decreased activity of protein:
- PAM (PMID 16704972)

Interactions in context:
- the compound inhibits the reaction [3,5-dimethylaminophenol results in decreased activity of CAT protein] (PMID 25178734)
- the compound inhibits the reaction [3,5-dimethylaminophenol results in decreased activity of GPX1 protein] (PMID 25178734)
- the compound inhibits the reaction [3,5-dimethylaminophenol results in decreased activity of GSR protein] (PMID 25178734)
- the compound inhibits the reaction [3,5-dimethylaminophenol results in increased mutagenesis of HPRT1 gene] (PMID 25178734)
- [the compound results in increased susceptibility to chromium hexavalent ion] which results in increased mutagenesis of HPRT1 gene (PMID 17169990)

Effects on cell and tissue processes:
- the compound inhibits the reaction [3,5-dimethylaminophenol results in increased cell death], in Ovary, Cell Line (PMID 25178734)
- the compound inhibits the reaction [3,5-dimethylaminophenol results in decreased cell growth], in Ovary, Cell Line (PMID 25178734)
- the compound results in increased glutathione biosynthetic process, in Ovary, Cell Line, Cytoplasm (PMID 25178734)
- [the compound co-treated with 3,5-dimethylaminophenol] results in increased glutathione transferase activity, in Ovary, Cell Line, Cell Nucleus (PMID 25178734)
- the compound inhibits the reaction [3,5-dimethylaminophenol results in decreased glutathione transferase activity], in Ovary, Cell Line, Cytoplasm (PMID 25178734)
- the compound inhibits the reaction [3,5-dimethylaminophenol results in increased histone acetyltransferase activity], in Ovary, Cell Line, Cell Nucleus (PMID 25178734)
- the compound inhibits the reaction [3,5-dimethylaminophenol results in decreased histone deacetylase activity], in Ovary, Cell Line, Cell Nucleus (PMID 25178734)
- the compound inhibits the reaction [3,5-dimethylaminophenol results in increased histone H3 acetylation], in Ovary, Cell Line, Cell Nucleus (PMID 25178734)
- the compound inhibits the reaction [3,5-dimethylaminophenol results in increased histone H4 acetylation], in Ovary, Cell Line, Cell Nucleus (PMID 25178734)
- the compound inhibits the reaction [3,5-dimethylaminophenol results in increased lipid catabolic process], in Ovary, Cell Line, Cytoplasm (PMID 25178734)
- the compound inhibits the reaction [3,5-dimethylaminophenol results in increased lipid catabolic process], in Ovary, Cell Line, Cell Nucleus (PMID 25178734)
- the compound inhibits the reaction [3,5-dimethylaminophenol results in increased negative regulation of mitotic cell cycle], in Ovary, Cell Line, Cell Nucleus (PMID 25178734)
- the compound inhibits the reaction [3,5-dimethylaminophenol results in increased protein oxidation], in Ovary, Cell Line, Cytoplasm (PMID 25178734)
- the compound inhibits the reaction [3,5-dimethylaminophenol results in increased protein oxidation], in Ovary, Cell Line, Cell Nucleus (PMID 25178734)
- the compound inhibits the reaction [3,5-dimethylaminophenol results in increased reactive oxygen species biosynthetic process], in Ovary, Cell Line (PMID 25178734)
- the compound inhibits the reaction [3,5-dimethylaminophenol results in increased superoxide dismutase activity], in Ovary, Cell Line, Cell Nucleus (PMID 25178734)
- the compound inhibits the reaction [3,5-dimethylaminophenol results in increased superoxide dismutase activity], in Ovary, Cell Line, Cytoplasm (PMID 25178734)
- the compound inhibits the reaction [3,5-dimethylaminophenol results in decreased thioredoxin-disulfide reductase activity], in Ovary, Cell Line, Cell Nucleus (PMID 25178734)
- the compound inhibits the reaction [3,5-dimethylaminophenol results in decreased thioredoxin-disulfide reductase activity], in Ovary, Cell Line, Cytoplasm (PMID 25178734)
- the compound results in increased thioredoxin-disulfide reductase activity, in Ovary, Cell Line, Cell Nucleus (PMID 25178734)
- the compound results in increased thioredoxin-disulfide reductase activity, in Ovary, Cell Line, Cytoplasm (PMID 25178734)

Compound: Ascorbic Acid (MeSH D001205)
